CYCS (Homo sapiens): relations recorded in PhosphoSitePlus

CYCS has its phosphorylation controlled by AKT1 [PMID 32781572]; AKT2 [PMID 32781572]; AKT3 [PMID 32781572].